hexadecanoyl-[ACP] + 1-hexadecanoyl-sn-glycero-3-phosphate = 1,2-dihexadecanoyl-sn-glycero-3-phosphate + holo-[ACP]
Rhea reaction RHEA:54972

Left side:
- hexadecanoyl-[ACP]: GENERIC:9652; reactive part O-(S-hexadecanoylpantetheine-4'-phosphoryl)-L-serine residue (CHEBI:78483)
- 1-hexadecanoyl-sn-glycero-3-phosphate [1-palmitoyl-sn-glycerol 3-phosphate(2−)]: CHEBI:57518; formula C19H37O7P, charge -2; SMILES CCCCCCCCCCCCCCCC(=O)OC[C@@H](O)COP(=O)([O-])[O-]
Right side:
- 1,2-dihexadecanoyl-sn-glycero-3-phosphate [1,2-dihexadecanoyl-sn-glycerol-3-phosphate(2−)]: CHEBI:72859; formula C35H67O8P, charge -2; SMILES CCCCCCCCCCCCCCCC(=O)OC[C@H](COP(=O)([O-])[O-])OC(=O)CCCCCCCCCCCCCCC
- holo-[ACP]: GENERIC:9685; reactive part O-(pantetheine-4'-phosphoryl)-L-serine residue (CHEBI:64479)
Reaction SMILES (left to right): *N[C@@H](COP(=O)([O-])OCC(C)(C)[C@@H](O)C(=O)NCCC(=O)NCCSC(=O)CCCCCCCCCCCCCCC)C(*)=O.CCCCCCCCCCCCCCCC(=O)OC[C@@H](O)COP(=O)([O-])[O-]>>CCCCCCCCCCCCCCCC(=O)OC[C@H](COP(=O)([O-])[O-])OC(=O)CCCCCCCCCCCCCCC.*N[C@@H](COP(=O)([O-])OCC(C)(C)[C@@H](O)C(=O)NCCC(=O)NCCS)C(*)=O
Status: approved, chemically balanced.

Enzymes curated in Swiss-Prot (1 proteins, 1 organisms):
- Streptococcus pneumoniae (strain ATCC BAA-255 / R6): plsC, 1-acyl-sn-glycerol-3-phosphate acyltransferase (Q8DNY1; physiological direction left-to-right; experimental; PMID:16949372)

Literature: PMID:16949372
